PDE6D (Homo sapiens): relations recorded in Comparative Toxicogenomics Database
Pathway Commons computed the links between genes from records about chemicals. Many just mean that two genes share a chemical or a treatment in the cited papers.

PDE6D is affected by 17beta-estradiol [PMID 23019147]; 2-methylcholine [PMID 21179406]; Arsenic [PMID 25304211]; CGP 52608 [PMID 28238834]; aflatoxin B1 [PMID 30157460]; benzo[a]pyrene [PMID 27901495]; carbamazepine [PMID 25979313]; cisplatin [PMID 27392435]; cobalt dichloride [PMID 19376846]; copper(II) sulfate [PMID 19549813]; cyclosporin A [PMID 25562108]; cytarabine [PMID 19194470]; doxorubicin [PMID 29803840]; ethyl methanesulfonate [PMID 23649840]; hydrogen peroxide [PMID 20044591]; ivermectin [PMID 32959892]; methyl methanesulfonate [PMID 23649840]; sodium arsenite [PMID 29319823, 34032870]; valproic acid [PMID 23179753, 25192806, 25979313, 29154799].
PDE6D is in a complex with RORA.